Thermodynamics of the reactions of L-rhamnose isomerase (EC 5.3.1.14), NIST TECRDB

L-rhamnose(aq) = L-rhamnulose(aq)
  Domagk G.F.; Zech R.; Methods Enzymol.; 9 579 (1966) Method: spectrophotometry. Buffer: Tris (0.1 mol dm-3) + HCl.
  - K' 0.75, T 310.15 K, pH 8.5, rating C
L-rhamnose(aq) = L-rhamnulose(aq)
  Englesberg E.; Fed. Proc. Fed. Am. Soc. Exp. Biol.; 15 586 (1956).
  - K' 1.5, T 298.15 K, rating C
L-rhamnose(aq) = L-rhamnulose(aq)
  Takagi Y.; Sawada H.; Biochim. Biophys. Acta; 92 10 (1964). Method: spectrophotometry. Buffer: Tris (0.01 mol dm-3).
  - K' 1.5, T 310.15 K, pH 7.6, rating B
L-rhamnose(aq) = L-rhamnulose(aq)
  Domagk G.F.; Zech R.; Biochem. Z.; 339 145 (1963). Method: spectrophotometry. Buffer: Tris (0.0.063 mol dm-3) + HCl.
  - K' 0.75, T 310.15 K, pH 8.5, rating C